Ortholog: chymotrypsin-like protease
KEGG ortholog K09632
Symbol: CTRL
EC: 3.4.21.-

Pathways:
Pancreatic secretion (map04972)
Protein digestion and absorption (map04974)

Functional classification:
KEGG Orthology (KO) > Brite Hierarchies > Protein families: metabolism > Peptidases and inhibitors
Peptidases and inhibitors > Serine peptidases > Family S1: chymotrypsin family

Genes in model organisms:
Homo sapiens (human): CTRL
Mus musculus (house mouse): Ctrl
Rattus norvegicus (rat): Ctrl
Danio rerio (zebrafish): zgc:171592, ctrl, si:dkey-238d18.3

References:
Reseland JE et al. A novel human chymotrypsin-like digestive enzyme. J Biol Chem 272:8099-104 (1997) PMID:9065485
